enabled by ftr67 Drer
Organism: Danio rerio
Type: Gene Ontology causal activity model

Other statements:
- ftr67 (located in cytoplasm) [PMID 32334126]

Gene products: ftr67